1-O-(2-Amino-2-deoxy-alpha-D-glucopyranosyl)-1D-myo-inositol (cpd20950) in ModelSEED biochemistry

formula C12H23NO10, charge 0, mass 341.0; SMILES N[C@H]1[C@@H](O[C@@H]2[C@H](O)[C@H](O)[C@@H](O)[C@H](O)[C@H]2O)O[C@H](CO)[C@@H](O)[C@@H]1O; InChIKey HEPUIGACZYVUCD-LFIKJOHQSA-N

Synonyms: 1-(2-amino-2-deoxy-alpha-D-glucopyranoside)-1D-myo-inositol; 1-(2-amino-2-deoxy-alpha-D-glucopyranosyl)-1D-myo-inositol; 1-O-(2-azaniumyl-2-deoxy-alpha-D-glucopyranosyl)-1D-myo-inositol; 1D-myo-inositol 2-amino-2-deoxy-alpha-D-glucopyranoside; 6-(alpha-D-glucosaminyl)-1D-myo-inositol; GlcN-Ins; glucosaminyl-inositol

KEGG C19702; MetaCyc CPD1G-0; ChEBI 58886

Formed in:
- H2O + 1-O-[2-(Acetylamino)-2-deoxy-alpha-D-glucopyranosyl]-D-myo-Inositol <=> Acetate + H+ + 1-O-(2-Amino-2-deoxy-alpha-D-glucopyranosyl)-1D-myo-inositol (rxn16494, EC 3.5.1.103)
- H2O + D-Glucosaminylphosphatidylinositol <=> 2 H+ + 1-O-(2-Amino-2-deoxy-alpha-D-glucopyranosyl)-1D-myo-inositol + L-PHOSPHATIDATE (rxn19866, EC 3.1.4.50)
- H2O + MSmB <=> H+ + 1-O-(2-Amino-2-deoxy-alpha-D-glucopyranosyl)-1D-myo-inositol + AcCySR (rxn26582, EC 3.5.1.115)
- H2O + Mycothiol S-conjugate <=> H+ + Mercapturic acid + 1-O-(2-Amino-2-deoxy-alpha-D-glucopyranosyl)-1D-myo-inositol (rxn40367, EC 3.5.1.115)
- H2O + mycothiol S-conjugate <=> H+ + 1-O-(2-Amino-2-deoxy-alpha-D-glucopyranosyl)-1D-myo-inositol + an N-acetyl-L-cysteine-S-conjugate (rxn50517)
- H2O + 1-(mycothiol-S-yl)-N-demethyllincomycin <=> H+ + 1-O-(2-Amino-2-deoxy-alpha-D-glucopyranosyl)-1D-myo-inositol + N-demethyllincomycin mercapturate (rxn59044)
Consumed in:
- ATP + L-Cysteine + 1-O-(2-Amino-2-deoxy-alpha-D-glucopyranosyl)-1D-myo-inositol => PPi + AMP + 1-O-[2-(L-Cysteinamido)-2-deoxy-alpha-D-glucopyranosyl]-1D-myo-inositol (rxn16434, EC 6.3.1.13)